Reaction: trans-Cinnamate + CYP73A1 <-> Enzyme-ligand complex (SABIO-RK)

Helianthus tuberosus: trans-cinnamate 4-monooxygenase (EC 1.14.14.91), CYP73A1 (Q04468). Source: Design of fluorescent substrates and potent inhibitors of CYP73As, P450s that catalyze 4-hydroxylation of cinnamic acid in higher plants (PMID 9398253).
  - CYP73A1 + trans-Cinnamate => Enzyme-ligand complex; tissue tuber